Drug: Ormetoprim (USAN/INN)
KEGG drug D05273

## Properties
* Formula: C14H18N4O2
* Exact mass: 274.1430
* Mol weight: 274.32

## Efficacy
* Antibacterial

## Class
* Antibacterial
* DG01581  Trimethoprim antibacterial

## Classification
* Drug groups > Antibacterial > DG01581  Trimethoprim antibacterial
* Antimicrobials > Antibacterials > Folic acid biosynthesis inhibitor > Trimethoprim

## Comment
* Component of Rofenaid (TN)
* veterinary medicine
* Trimethoprim derivative

## Cross-references
* CAS: 6981-18-6
* PubChem: 47206982
* LigandBox: D05273
* NIKKAJI: J9.643A
